iEKO11_1354: Aromatic Acid Breakdown
Organism: Escherichia coli KO11FL
16 reactions and 17 genes.

1. Phenylacetyl CoA thioesterase (35PHACTE)
   3 5 Dihydroxyphenylacetyl CoA + H2O -> 3 5 Dihydroxyphenylacetic acid + Coenzyme A  (cytosol)
   Genes: EKO11_2417

2. Phenylacetyl CoA thioesterase (PHACTE), EC 3.1.2.23, 3.1.2.-, 3.1.2.20
   H2O + Phenylacetyl-CoA -> Coenzyme A + Phenylacetic acid  (cytosol)
   Genes: EKO11_2417

3. Aldehyde dehydrogenase  4 hydroxy 3 nitrophenylacetaldehyde  NAD (4H3NALDD)
   4 Hydroxy 3 Nitro Phenylacetaldehyde + H2O + Nicotinamide adenine dinucleotide -> 4 Hydroxy 3 Nitro Phenylacetic acid + 2 H+ + Nicotinamide adenine dinucleotide - reduced  (cytosol)
   Genes: EKO11_2428

4. 4 hydroxy 3 nitrophenylacetate amidase (4H3NPACAM)
   4 Hydroxy 3 Nitro Phenylacetic acid + H2O -> 4-Hydroxyphenylacetate + Ammonium  (cytosol)
   Genes: EKO11_3973

5. Phenylacetyl CoA thioesterase (3PHACTE), EC 3.1.2.23, 3.1.2.20
   3 Hydroxyphenylacetyl CoA + H2O -> 3 Hydroxyphenylacetic acid + Coenzyme A  (cytosol)
   Genes: EKO11_2417

6. HPA monooxygenase (3HPAOX), EC 1.14.14.9, 1.14.13.3
   3 Hydroxyphenylacetic acid + H+ + Nicotinamide adenine dinucleotide - reduced + O2 -> 3-4-Dihydroxyphenylacetate + H2O + Nicotinamide adenine dinucleotide  (cytosol)
   Genes: EKO11_3969 and EKO11_3968

7. Phenylacetyl CoA thioesterase (4PHACTE), EC 3.1.2.20
   H2O + 4 Hydroxyphenylacetyl CoA -> 4-Hydroxyphenylacetate + Coenzyme A  (cytosol)
   Genes: EKO11_2417

8. Phenylacetyl CoA thioesterase (2PHACTE)
   2 Hydroxyphenylacetyl CoA + H2O -> 2-Hydroxyphenylacetate + Coenzyme A  (cytosol)
   Genes: EKO11_2417

9. Phenylacetyl CoA oxygenase/reductase (3PHACOAOR)
   Hydrogen + O2 + Phenylacetyl-CoA -> 2 3 Dihydroxy 2 3 dihydrophenylacetyl CoA  (cytosol)
   Genes: (EKO11_2425 and EKO11_2424 and EKO11_2423 and EKO11_2422 and EKO11_2421) or (EKO11_2425 and EKO11_2424 and EKO11_2423 and EKO11_2422)

10. Phenylacetic acid transport via outer membrane porin (PACt1)
   Phenylacetic acid [extracellular space] <-> Phenylacetic acid [periplasm]
   Genes: EKO11_3566 or EKO11_2901 or EKO11_2437 or EKO11_1540

11. 3 Nitrotyramine oxygen oxidoreductase deaminating  flavin containing   periplasm (3NTYROXDApp)
   3 Nitrotyramine + H2O + O2 -> 4 Hydroxy 3 Nitro Phenylacetaldehyde + Hydrogen peroxide + Ammonium  (periplasm)
   Genes: EKO11_2427

12. OPET decarboxylase (OPETDC)
   5-Carboxy-2-oxohept-3-enedioate -> 2-Hydroxyhepta-2-4-dienedioate + CO2  (cytosol)
   Genes: EKO11_3960

13. Phenylacetyl CoA thioesterase (34PHACTE)
   3 4 Dihydroxyphenylacetyl CoA + H2O -> 3,4-Dihydroxyphenylacetaldehyde + Coenzyme A  (cytosol)
   Genes: EKO11_2417

14. Aldehyde dehydrogenase  3 4 dihydroxyphenylacetaldehyde  NAD (34DHALDD), EC 1.2.1.5, 1.2.1.29, 1.2.1.3
   3,4-Dihydroxyphenylacetaldehyde + H2O + Nicotinamide adenine dinucleotide -> 3-4-Dihydroxyphenylacetate + 2 H+ + Nicotinamide adenine dinucleotide - reduced  (cytosol)
   Genes: EKO11_2428

15. Aldehyde dehydrogenase  4 hydroxyphenylacetaldehyde  NAD (4HALDD), EC 1.2.1.53
   4-Hydroxyphenylacetaldehyde + H2O + Nicotinamide adenine dinucleotide -> 4-Hydroxyphenylacetate + 2 H+ + Nicotinamide adenine dinucleotide - reduced  (cytosol)
   Genes: EKO11_2428

16. HPA permease (3HOXPACt2pp)
   3 Hydroxyphenylacetic acid [periplasm] + H+ [periplasm] -> 3 Hydroxyphenylacetic acid [cytosol] + H+ [cytosol]
   Genes: EKO11_3966

Genes: EKO11_2417, EKO11_2428, EKO11_3973, EKO11_2425, EKO11_2424, EKO11_2423, EKO11_2422, EKO11_2421, EKO11_3566, EKO11_2901, EKO11_2437, EKO11_1540, EKO11_3969, EKO11_3968, EKO11_2427, EKO11_3960, EKO11_3966